A KEGG ortholog group

[Reactions catalysed]
- Fumitremorgin B + 2-Oxoglutarate + 2 Oxygen + Reduced acceptor <=> Verruculogen + Succinate + CO2 + H2O + Acceptor (R10445)

[Pathways]
- Staurosporine biosynthesis (map00404)
- Metabolic pathways (map01100)
- Biosynthesis of secondary metabolites (map01110)

[Modules]
- Fumitremorgin alkaloid biosynthesis, tryptophan + proline => fumitremorgin C/A (M00786)

[Functional classification]
- Enzymes > 1. Oxidoreductases > 1.14  Acting on paired donors, with incorporation or reduction of molecular oxygen > 1.14.11  With 2-oxoglutarate as one donor, and incorporation of one atom of oxygen into each donor > 1.14.11.38  this ortholog

The ortholog described above: verruculogen synthase
KEGG ortholog K17825
Symbol: FTMF
EC: 1.14.11.38

[References]
- Steffan N et al. FtmOx1, a non-heme Fe(II) and alpha-ketoglutarate-dependent dioxygenase, catalyses the endoperoxide formation of verruculogen in Aspergillus fumigatus. Org Biomol Chem 7:4082-7 (2009) doi:10.1039/b908392h
